MNXR163467: reaction in the MetaNetX namespace

Reaction: Noroxopluviine = caranine
Mass and charge balanced.

The same reaction in each source database:
- KEGG R11752: Noroxopluviine <=> Caranine
